# Protein Sxy (sxy, b0959, UniProt P75869)

Organism: Escherichia coli K-12 MG1655
General function: transcription, DNA-templated
Specific function: Induces low levels of natural DNA uptake by inducing transcription of the competence genes (the CRP-S regulon) required for DNA transformation. Induction of the CRP-S regulon also requires Sxy-activated promoter (CRP-S), cAMP receptor protein (CRP) and cAMP (PubMed:17068078, PubMed:22532864). Induces CRP-S site-containing genes which are involved in genome maintenance and transcription or encoding transposases and toxin-antitoxin pairs (PubMed:19502395).

## Gene Ontology
Function: DNA import into cell involved in transformation; establishment of competence for transformation; positive regulation of type IV pilus biogenesis; regulation of sequence-specific DNA binding transcription factor activity; transcription, DNA-templated